TBL3: innate immunity interactions
Curated in InnateDB. Organism: Homo sapiens.

EED interacts with TBL3 (physical association). anti bait coimmunoprecipitation, epithelial cell, prostate gland, PMID 24457600; affinity chromatography technology, PMID 24457600